MNXR96181: UDP-GlcNAc:betaGal beta-1,3-N-acetylglucosaminyltransferase 3, Golgi apparatus

Reaction: UDP + I-antigen = UDP-alpha-D-galactose + (Gal)3 (Glc)1 (GlcNAc)3 (Cer)1
Not balanced or not checked.

The same reaction in each source database:
- BiGG B3GNT314g (UDP-GlcNAc:betaGal beta-1,3-N-acetylglucosaminyltransferase 3, Golgi apparatus): H+ + I-antigen + UDP C9H11N2O12P2 = UDPgalactose + (Gal)3 (Glc)1 (GlcNAc)3 (Cer)1
